Candidate Homo sapiens genes, from OCR of the figure and alias matching: GRB2, HNRNPC, ADA

Caption: A diagrammatic portrayal of GRB2 splicing variants, particularly GRB3-3, in signal transduction. (a) Schematic representation delineating the domain structure of GRB2 and GRB3-3; (b) Depiction of the structures of both GRB2 and GRB3-3; (c) Proposed model outlining the molecular mechanism governing the regulation of MAPK signal pathway activation by GRB3-3, along with proteins capable of interacting with GRB3-3. Key abbreviations: GRB3-3, growth factor receptor-bound protein 3; ADA, adenosine deaminase; hnRNP C, heterogeneous nuclear ribonucleoprotein C
Paper: The Configuration of GRB2 in Protein Interaction and Signal Transduction. Dingyi Wang, et al. Biomolecules. 2024 Mar;14(3). PMC10968029, F3
Pathway figure: Diagrammatic portrayal of GRB2 splicing variants, particularly GRB3-3, in signal transduction
